Pathway figure: MicroRNA-129 in cancer and non-cancerous diseases (Review)
Paper: Role of microRNA-129 in cancer and non-cancerous diseases (Review). Bingpeng Deng, et al. Exp Ther Med. 2021 Sep;22(3):918. PMC8290460, F1
Candidate Homo sapiens genes, from OCR of the figure and alias matching: MTOR, BZW1, LHX2, CBX1, YWHAB
Candidate Mus musculus genes, from OCR of the figure and alias matching: Mtor, Bzw1, Mir129, Lhx2, Cbx1, Ywhab

Caption: Signaling pathway axis of miR-129 in lung cancer, breast cancer, ovarian cancer and osteosarcoma. miR, microRNA; BZW1, basic leucine zipper and W2 domains 1; YAP, yes-associated protein; TAZ, tafazzin; mTOR, mechanistic target of rapamycin; CBX1, chromobox 4; YWHAB, tyrosine 3-plus monooxygenase/tryptophan 5-plus monooxygenase activation protein β; LHX2, LIM homeobox 2; PCAT-1, prostate cancer-associated transcript 1.
